5 reactions in ModelSEED biochemistry, ordered through shared intermediates.

1. H+ + Glucose-1-phosphate + TTP <=> PPi + dTDPglucose
  dTTP:alpha-D-glucose-1-phosphate thymidylyltransferase, rxn01675; EC 2.7.7.24; dG'0 0.2 +/- 0.0 kcal/mol (openTECR)
2. dTDPglucose => H2O + dTDP-4-oxo-6-deoxy-D-glucose
  dTDPglucose 4,6-hydro-lyase, rxn01997; EC 4.2.1.46; dG'0 -9.4 +/- 0.8 kcal/mol (eQuilibrator)
3. dTDP-4-oxo-6-deoxy-D-glucose <=> dTDP-3-dehydro-6-deoxy-alpha-D-galactopyranose
  dTDP-4-dehydro-6-deoxy-alpha-D-glucopyranose:dTDP-3-dehydro-6-deoxy-alpha-D-galactopyranose isomerase, rxn16742; EC 5.3.2.3; dG'0 -3.0 +/- 0.5 kcal/mol (eQuilibrator)
4. 2-Oxoglutarate + dTDP-3-amino-3,6-dideoxy-alpha-D-galactopyranose <=> L-Glutamate + dTDP-3-dehydro-6-deoxy-alpha-D-galactopyranose
  dTDP-3-amino-3,6-dideoxy-alpha-D-galactopyranose:2-oxoglutarate aminotransferase, rxn16665; EC 2.6.1.90; dG'0 -6.7 +/- 0.6 kcal/mol (eQuilibrator)
5. Acetyl-CoA + dTDP-3-amino-3,6-dideoxy-alpha-D-galactopyranose <=> CoA + H+ + dTDP-3-acetamido-3,6-dideoxy-alpha-D-galactopyranose
  acetyl-CoA:dTDP-3-amino-3,6-dideoxy-alpha-D-galactopyranose 3-N-acetyltransferase, rxn16713; EC 2.3.1.197; dG'0 -4.7 +/- 0.6 kcal/mol (eQuilibrator)

These steps belong to the MetaCyc pathway dTDP-3-acetamido-α-D-fucose biosynthesis.
Classes: dTDP-sugar Biosynthesis; Sugar Nucleotide Biosynthesis; Sugar Biosynthesis; Carbohydrate Biosynthesis
Contained in: superpathway of dTDP-glucose-derived O-antigen building blocks biosynthesis
Contains: dTDP-L-rhamnose biosynthesis